Animal cells synthesize a wide assortment of glycoproteins in which different amino acids may be modified to contain specific glycan structures
Protein Glycosylation in Cancer. Sean R. Stowell, et al. Annu Rev Pathol. ;10:473-510. PMC4396820, Figure 1

Animal cells synthesize a wide assortment of glycoproteins in which different amino acids may be modified to contain specific glycan structures. Biosynthesis of such glycoproteins is initiated in the secretory pathway comprising the endoplasmic reticulum and Golgi apparatus of cells and can lead to membrane localization and secretion of glycoproteins. In addition, O-GlcNAc may be added to glycoproteins in the cytoplasm, nucleus, and mitochondria. This single GlcNAc residue is not extended but can be reversibly added and removed. The multiple other types of glycan linkages to proteins can be extended (R groups indicated) with many additional sugar molecules to form oligosaccharides or polysaccharides, all termed glycans. The 10 common monosaccharides that make up animal glycans are indicated: N-acetylglucosamine (GlcNAc), N-acetylgalactosamine (GalNAc), 5-N-acetylneuraminic acid (Neu5Ac, or sialic acid), fucose (Fuc), galactose (Gal), glucose (Glc), glucuronic acid (GlcA); iduronic acid (IdoA); mannose (Man), and xylose (Xyl). 5-N-Glycolylneuraminic acid (Neu5Gc), a non-natural sugar, is also shown. Other abbreviations: ER, endoplasmic reticulum; GPI, glycosylphosphatidylinositol; HyL, hydroxylated lysine.
